Glycyl-D-aspartic Acid (cpd30705) in ModelSEED biochemistry

formula C6H10N2O5, charge 0, mass 190.0

Synonyms: gly-d-asp

Formed in:
- Glycyl-D-aspartic Acid [inside] <=> Glycyl-D-aspartic Acid [outside] (rxn39126)